Phosphorylation of cytosolic nucleosides by uridine-cytidine kinase 2
Signed pathway graph from Reactome. Organism: Homo sapiens.
Genes (1): UCK2

ATP activates or gives rise to (+) CMP; ADP; UMP
Cytidine activates or gives rise to (+) ADP; CMP
UCK2 activates or gives rise to (+) CMP; UMP
uridine activates or gives rise to (+) ADP; UMP